Reaction: S-Adenosyl-L-methionine + (R,S)-Norreticuline <-> S-Adenosyl-L-homocysteine + Reticuline (SABIO-RK)

Thalictrum flavum: (RS)-1-benzyl-1,2,3,4-tetrahydroisoquinoline N-methyltransferase (EC 2.1.1.115).
  - S-Adenosyl-L-methionine + (R,S)-Norreticuline => S-Adenosyl-L-homocysteine + Reticuline; rate law Michaelis-Menten; recombinant; pH 7.5, 37 °C; concentration(S-Adenosyl-L-methionine) 8.2e-05 M, kcat 0.05 ± 0.0042 s^-1, kcat/Km((R,S)-Norreticuline) 1219 M^-1 s^-1, Km((R,S)-Norreticuline) 4.1e-05 ± 8e-06 M, Vmax 1.1e-09 ± 9e-11 katal g^-1, concentration((R,S)-Norreticuline) 1e-06 to 0.0005 M
  - (R,S)-Norreticuline + S-Adenosyl-L-methionine => S-Adenosyl-L-homocysteine + Reticuline; rate law Michaelis-Menten; recombinant; pH 7.5, 37 °C; concentration(S-Adenosyl-L-methionine) 1e-06 to 0.0005 M, kcat/Km(S-Adenosyl-L-methionine) 1162 M^-1 s^-1, kcat 0.05 ± 0.0028 s^-1, Vmax 1.1e-09 ± 6e-11 katal g^-1, Km(S-Adenosyl-L-methionine) 4.3e-05 ± 8e-06 M
Also curated for: Thalictrum flavum EC 2.1.1.115 (RS)-1-benzyl-1,2,3,4-tetrahydroisoquinoline N-methyltransferase (PMID 19624470).